Compound: di-trans,poly-cis-Undecaprenyl phosphate
KEGG compound C17556
Also called: Undecaprenyl phosphate; ditrans,octacis-Undecaprenyl phosphate

Properties
  Formula: C55H91O4P
  Exact mass: 846.6655
  Mol weight: 847.28

Reactions
  UDP-alpha-D-galactose + di-trans,poly-cis-Undecaprenyl phosphate <=> UMP + alpha-D-Galactosyl-diphosphoundecaprenol (R01535, EC 2.7.8.6)
  ATP + di-trans,poly-cis-Undecaprenol <=> ADP + di-trans,poly-cis-Undecaprenyl phosphate (R05626, EC 2.7.1.66)
  di-trans,poly-cis-Undecaprenyl diphosphate + H2O <=> di-trans,poly-cis-Undecaprenyl phosphate + Orthophosphate (R05627, EC 3.6.1.27)
  UDPMurNAc(oyl-L-Ala-D-gamma-Glu-L-Lys-D-Ala-D-Ala) + di-trans,poly-cis-Undecaprenyl phosphate <=> UMP + MurAc(oyl-L-Ala-D-gamma-Glu-L-Lys-D-Ala-D-Ala)-diphospho-undecaprenol (R05629, EC 2.7.8.13)
  UDP-N-acetylmuramoyl-L-alanyl-D-glutamyl-6-carboxy-L-lysyl-D-alanyl-D-alanine + di-trans,poly-cis-Undecaprenyl phosphate <=> UMP + Undecaprenyl-diphospho-N-acetylmuramoyl-L-alanyl-D-glutamyl-meso-2,6-diaminopimeloyl-D-alanyl-D-alanine (R05630, EC 2.7.8.13)
  GDP-mannose + di-trans,poly-cis-Undecaprenyl phosphate <=> GDP + D-Mannosyl-1-phosphoundecaprenol (R07257, EC 2.4.1.54)
  UDP-L-Ara4FN + di-trans,poly-cis-Undecaprenyl phosphate <=> Undecaprenyl phosphate alpha-L-Ara4FN + UDP (R07661, EC 2.4.2.53)
  UDP-N-acetyl-alpha-D-glucosamine + di-trans,poly-cis-Undecaprenyl phosphate <=> N-Acetyl-D-glucosaminyldiphosphoundecaprenol + UMP (R08856, EC 2.7.8.33)
  UDP-glucose + di-trans,poly-cis-Undecaprenyl phosphate <=> UMP + alpha-D-Glucopyranosyl-diphospho-ditrans,octacis-undecaprenol (R09641, EC 2.7.8.31)
  Undecaprenyl phosphate alpha-L-Ara4N + 2,3,2'3'-Tetrakis(3-hydroxytetradecanoyl)-D-glucosaminyl-1,6-beta-D-glucosamine 1,4'-bisphosphate <=> Lipid IIA + di-trans,poly-cis-Undecaprenyl phosphate (R09773, EC 2.4.2.43)
  Undecaprenyl phosphate alpha-L-Ara4N + KDO2-lipid IVA <=> alpha-Kdo-(2->4)-alpha-Kdo-(2->6)-[4-P-L-Ara4N]-lipid IVA + di-trans,poly-cis-Undecaprenyl phosphate (R09774, EC 2.4.2.43)
  KDO2-lipid A + Undecaprenyl phosphate alpha-L-Ara4N <=> alpha-Kdo-(2->4)-alpha-Kdo-(2->6)-[4-P-L-Ara4N]-lipid A + di-trans,poly-cis-Undecaprenyl phosphate (R09781, EC 2.4.2.43)
  UDP-N-acetyl-D-galactosamine + di-trans,poly-cis-Undecaprenyl phosphate <=> UMP + N-Acetyl-alpha-D-galactosaminyl-diphospho-ditrans,octacis-undecaprenol (R10465, EC 2.7.8.40)
  di-trans,poly-cis-Undecaprenyl diphosphate + KDO2-lipid A <=> di-trans,poly-cis-Undecaprenyl phosphate + KDO2-lipid A 1-diphosphate (R11186, EC 2.7.4.29)
  Undecaprenyl phosphate alpha-L-Ara4N + Lipid IVB <=> Lipid IIB + di-trans,poly-cis-Undecaprenyl phosphate (R12207, EC 2.4.2.43)
  UDP-N-acetyl-D-glucosamine + di-trans,poly-cis-Undecaprenyl phosphate <=> UDP + beta-GlcNAc-P-undecaprenol (R12808)
  n beta-GlcNAc-P-undecaprenol + Polyglycerolphosphate lipoteichoic acid <=> n di-trans,poly-cis-Undecaprenyl phosphate + G13185 (R12811)
  UDP-D-galactose + di-trans,poly-cis-Undecaprenyl phosphate <=> UDP + Und-P-Gal (R12814)
  n Und-P-Gal + Polyglycerolphosphate lipoteichoic acid <=> n di-trans,poly-cis-Undecaprenyl phosphate + G13192 (R12815)
  UDP-AATGal + di-trans,poly-cis-Undecaprenyl phosphate <=> G13195 + UMP (R12816, EC 2.7.8.-)
  UDP-N-acetyl-D-glucosamine + di-trans,poly-cis-Undecaprenyl phosphate <=> N-Acetyl-alpha-D-glucosaminyl-diphospho-ditrans,octacis-undecaprenol + UMP (R12859, EC 2.7.8.33)

Pathways
  Peptidoglycan biosynthesis (map00550)
  Teichoic acid biosynthesis (map00552)

Classification
  Lipids > PR  Prenol lipids > PR03 Polyprenols > PR0302 Bactoprenol monophosphates

Cross-references
  PubChem: 96023901
  ChEBI: 60468
  LIPIDMAPS: LMPR03020001
  NIKKAJI: J2.167.536I
